Caption: Proposed biosynthetic pathway for pellucidin A in P. pellucida. 13C-Labeled precursors fed and incorporated into pellucidin A (green arrow and boxes). The [2+2] photodimerization of 2,4,5-trimethoxystyrene using UV365 nm produce pellucidin A. Putative dimers I and II were not detected. Natural and isolated compounds are indicated by numbers (1–7) between parenthesis.
Paper: Biosynthesis of Pellucidin A in Peperomia pellucida (L.) HBK. Marcilio M. de Moraes, et al. Front Plant Sci. 2021;12:641717. PMC8020151, F4
Pathway figure: Proposed biosynthetic pathway for pellucidin A in P
